EC 1.1.1.431: D-xylose reductase (NADPH) (BRENDA) (part 3 of 5)
Reaction: xylitol + NAD(P)+ = D-xylose + NAD(P)H + H+

kcat/KM (continued):
- 5.5 mM-1 s-1 for D-galactose (pH 7.0, 25°C, cofactor: NADH, mutant enzyme N309D, kcat/Km value is corrected for the proportion of open-chain free aldehyde in aqueous solution of xylose); Yamadazyma tenuis [Kratzer 2006]
- 6.3 mM-1 s-1 for 2-deoxy-D-galactose (pH 7.0, 25°C, cofactor: NADH, mutant enzyme D50A, kcat/Km value is corrected for the proportion of open-chain free aldehyde in aqueous solution of xylose); Yamadazyma tenuis [Kratzer 2006]
- 6.5 mM-1 s-1 for D-xylose (pH 7.0, 25°C, cofactor: NADH, mutant enzyme W23Y, kcat/Km value is corrected for the 0.02% of open-chain free aldehyde in aqueous solution of xylose); Yamadazyma tenuis [Kratzer 2006]
- 680 mM-1 s-1 for D-xylose (pH 7.0, 25°C, cofactor: NADH, wild-type enzyme, kcat/Km value is corrected for the 0.02% of open-chain free aldehyde in aqueous solution of xylose); Yamadazyma tenuis [Kratzer 2006]
- 7 mM-1 s-1 for 5,6-dideoxy-5-fluoro-D-glucofuranose (pH 7, 25°C); [Candida] intermedia [Nidetzky 1999]
- 70 mM-1 s-1 for D-galactose (pH 7.0, 25°C, cofactor: NADH, mutant enzyme D50A, kcat/Km value is corrected for the proportion of open-chain free aldehyde in aqueous solution of xylose); Yamadazyma tenuis [Kratzer 2006]
- 736 mM-1 s-1 for D-erythrose (pH 7.0, 25°C, NADPH-dependent monospecific xylose reductase, cofactor: NADPH); [Candida] intermedia [Nidetzky 2003]
- 8.3 mM-1 s-1 for D-glucose (pH 7.0, 25°C, cofactor: NADH, mutant enzyme N309A, kcat/Km value is corrected for the proportion of open-chain free aldehyde in aqueous solution of xylose); Yamadazyma tenuis [Kratzer 2006]
- 8.3 mM-1 s-1 for D-glucose (pH 7.0, 25°C, cofactor: NADH, mutant enzyme N309D, kcat/Km value is corrected for the proportion of open-chain free aldehyde in aqueous solution of xylose); Yamadazyma tenuis [Kratzer 2006]
- 8.8 mM-1 s-1 for oenanthaldehyde (pH 7, 25°C); [Candida] intermedia [Nidetzky 1999]
- 8.9 mM-1 s-1 for DL-glyceraldehyde (pH 7.0, 25°C, cofactor: NADH, wild-type enzyme, kcat/Km value is corrected for the proportion of open-chain free aldehyde in aqueous solution of xylose); Yamadazyma tenuis [Kratzer 2006]
- 824.4 mM-1 s-1 for NADPH (without NaCl, pH 8.0, 30°C); Scheffersomyces stipitis [Son 2018]
- 833 mM-1 s-1 for D-glucose (pH 7.0, 25°C, cofactor: NADH, wild-type enzyme, kcat/Km value is corrected for the proportion of open-chain free aldehyde in aqueous solution of xylose); Yamadazyma tenuis [Kratzer 2006]
- 9 mM-1 s-1 for D-galactose (pH 7.0, 25°C, cofactor: NADH, mutant enzyme N309A, kcat/Km value is corrected for the proportion of open-chain free aldehyde in aqueous solution of xylose); Yamadazyma tenuis [Kratzer 2006]
- 9 mM-1 s-1 for D-xylose (pH 7.0, 25°C, cofactor: NADH, mutant enzyme N309D, kcat/Km value is corrected for the 0.02% of open-chain free aldehyde in aqueous solution of xylose); Yamadazyma tenuis [Kratzer 2006]
- 9.3 mM-1 s-1 for 2-deoxy-D-galactose (pH 7.0, 25°C, cofactor: NADH, wild-type enzyme, kcat/Km value is corrected for the proportion of open-chain free aldehyde in aqueous solution of xylose); Yamadazyma tenuis [Kratzer 2006]

Specific activity:
- enzyme activities in different engineered Synechococcus elongatus strain PCC7942 variants, overview; [Candida] boidinii [Fan 2020]
- 0.16-0.4 µmol/min/mg (recombinant enzyme in transgenic strains of Saccharomyces cerevisiae); Yamadazyma tenuis [Krahulec 2009]
- 0.48 µmol/min/mg (cell extract); [Candida] mogii [Mayerhoff 2006]
- 1.11-2.52 µmol/min/mg (recombinant strains harboring genes xyl1 and mutated XDH, pH and temperature not specified in the publication, substrates D-xylosse and NADPH); Scheffersomyces stipitis [Khattab 2013]
- 104 µmol/min/mg (wild-type enzyme); Saccharomyces cerevisiae [Jeong 2001]
- 11.16 µmol/min/mg (pH 7.0, 25°C); Candida tropicalis [Rafiqul 2015b]
- 11.3 µmol/min/mg (purified recombinant enzyme, substrate xylitol, pH 9.6, 25°C); Aspergillus niger [Terebieniec 2021]
- 134 µmol/min/mg (purified recombinant His-tagged enzyme, pH 6.5, 55°C, xylose reduction); Debaryomyces nepalensis [Malla 2020]
- 136 µmol/min/mg (purified recombinant enzyme, substrate D-galactose, pH 7.0, 25°C); Aspergillus niger [Terebieniec 2021]
- 163 µmol/min/mg (pH 7.0, 45°C); Debaryomyces nepalensis [Paidimuddala 2017]
- 2 µmol/min/mg (mutant enzyme Y49F); Saccharomyces cerevisiae [Jeong 2001]
- 47.8 µmol/min/mg (D-xylose reductase 3); Candida tropicalis [Yokoyama 1995]
- 56.9 µmol/min/mg (D-xylose reductase 1); Candida tropicalis [Yokoyama 1995]
- 72.5 µmol/min/mg; Neurospora crassa [Rawat 1996]
- 78.06 µmol/min/mg (purified recombinant enzyme, pH 6.5, 50°C); Thermomyces lanuginosus [Zhang 2019]
- 81 µmol/min/mg (D-xylose reductase 2); Candida tropicalis [Yokoyama 1995]
- 83.9 µmol/min/mg (purified recombinant enzyme, substrate D-xylose, pH 7.0, 25°C); Aspergillus niger [Terebieniec 2021]
- 9.2 µmol/min/mg (purified recombinant enzyme, substrate L-arabitol, pH 9.6, 25°C); Aspergillus niger [Terebieniec 2021]
- 9.8 µmol/min/mg (purified recombinant enzyme, substrate galactitol, pH 9.6, 25°C); Aspergillus niger [Terebieniec 2021]
- 98.5 µmol/min/mg (purified recombinant enzyme, substrate L-arabinose, pH 7.0, 25°C); Aspergillus niger [Terebieniec 2021]

Function:
- structure-function analysis, molecular docking simulation, overview. The SsXR structure in complex with the NADPH cofactor shows that the protein undergoes an open/closed conformation change upon NADPH binding. The substrate binding pocket of SsXR is somewhat hydrophobic, which seems to result in low binding affinity to the substrate. The monomeric structure of SsXR is composed of 15 alpha-helices (alpha1-alpha15) and 10 beta-strands (beta1-beta10). The monomeric structure of SsXR consists of a core domain and two auxiliary regions (ARs), AR-I and AR-II. The core domain consists of 13 alpha-helices (alpha1-alpha10, alpha12-alpha13, and alpha15) and eight beta-strands (beta3-beta10) and forms a TIM-barrel motif. As the conventional TIM-barrel motif, in SsXR eight parallel beta-strands (beta3-beta10) are arranged in a cylindrical shape with eight surrounding alpha-helices (alpha1, alpha3, alpha5-alpha8, and alpha12-alpha13). Four alpha-helices (alpha2, alpha9-alpha10, and alpha15) are located at the back of the TIM-barrel motif and contribute to binding of the NADPH cofactor. AR-I is composed of two beta-strands (beta1-beta2) and is located on the opposite side of the TIM-barrel. AR-II consists of two alpha-helices (alpha11 and alpha14) and is positioned next to the alpha12 helix. As reported in other enzymes belonging to AKR families, four catalytic residues, Asp43, Tyr48, Lys77, and His110, are also conserved in the SsXR, and involved in the catalytic mechanism; Scheffersomyces stipitis [Son 2018]
- the catalytic site architecture of AKRs includes a highly conserved tetrad of residues Asp42, Tyr47, Lys76, and His109 (DnXR numbering) lining the bottom of a deep open cavity; Debaryomyces nepalensis [Paidimuddala 2018]
- the enzyme contains an aldo/keto reductase (AKR) motif between positions 22-277. The mechanism of catalysis in AKRs involves a catalytic tetrad, His, Tyr, Lys and Asp, in which the tyrosine hydroxyl group is the general acid and appears to be a proton relay from the histidine or lysine; Aspergillus niger [Terebieniec 2021]
- evolution (D-xylose reductase is a member of the aldo-keto reductase family. Its catalytic mechanism is likely conserved in other AKRs that contain these amino acids. Expression profiles for D-xylose reductase xyrA, D-xylose reductase xyrB and L-arabinose reductase larA from Aspergillus niger, overview); Aspergillus niger [Terebieniec 2021]
- evolution (phylogenetic tree analysis, overview); Scheffersomyces stipitis [Son 2018]
- evolution (the xylose reductase (XR) belongs to the AKR2 family xylose reductase of aldo-keto reductase (AKR) superfamily); Debaryomyces nepalensis [Paidimuddala 2018]
- malfunction (alteration in both secondary and tertiary structures cause enzyme deactivation in acidic pH, while increased deactivation rates at alkaline pH are attributed to the variation of tertiary structure over time); Debaryomyces nepalensis [Malla 2020]
- malfunction (expression of gene xyrB is strongly reduced in the xlnR deletion strain on D-xylose and in the araR deletion strain on L-arabinose, indicating control of its expression by both regulators); Aspergillus niger [Terebieniec 2021]
- metabolism (D-xylose reductase is involved in D-xylose and L-arabinose conversion through the pentose catabolic pathway (PCP) in fungi); Aspergillus niger [Terebieniec 2021]
- metabolism (biosynthesis of xylitol can be achieved from two distinctive routes, one occurs via the activity of NADPH-dependent xylose reductase (XR), reducing xylose directly into xylitol. The other one proceeds via formation of the intermediate xylulose through xylose isomerase (XI, EC 5.3.1.5) followed by NADH-dependent reduction via the xylitol dehydrogenase (XDH, EC 1.1.1.9). Both of the metabolic routes originate from xylose dissimilation and can lead to formation of xylulose-5-phosphtate, the entrance point of pentose phosphate pathway); [Candida] boidinii [Fan 2020]
- metabolism (derivatives of D-xylose and D-glucose, in which the hydroxy groups at C-5, and C-5 and C-6 are replaced by fluorine, hydrogen and azide are reduced with up to 3000fold increased catalytic efficiencies. Azide introduced at C-5 or C-6 destabilizes the transition state of reduction of the corresponding hydrogen-substituted aldoses by approx. 4 kJ/mol); [Candida] intermedia, Saitozyma flava [Nidetzky 1999]
- metabolism (enzyme XR is the first enzyme in the xylose utilization pathway. Debaryomyces nepalensis, a nonpathogenic Saccharomycetes yeast can utilize both hexose and pentose sugars to produce polyols. DnXR is a key metabolic enzyme in the D-xylose utilization pathway); Debaryomyces nepalensis [Paidimuddala 2018]
- metabolism (ordered mechanism in which coenzyme binds first and substrate second); [Candida] intermedia [Nidetzky 2003]
- metabolism (the redox balance between xylose reductase (XR) and xylitol dehydrogenase (XDH, EC 1.1.1.10) is thought to be an important factor in effective xylose fermentation); Scheffersomyces stipitis [Khattab 2013]
- physiological function (Candida intermedia produces two different isoforms. Isoform I is strictly specific for NADPH, isoform II shows similar specificity constants for NADPH and NADH); [Candida] intermedia [Nidetzky 1999]
- physiological function (D-xylose, L-arabinose and D-galactose serve as substrates for NADPH-linked reactions in extracts of cells grown in medium containing D-xylose, L-arabinose, or D-galactose. Xylitol, L-arabitol, and galactitol are the respective conversion products of these sugars); Pachysolen tannophilus [Bolen 1985]
- physiological function (an enzyme mutant shows poor growth on D-xylose but normal growth on xylitol and D-glucose. Growth rate, growth yield, and D-xylose consumption rate of the mutant are less sensitive than those of the wild-type to changes in aeration rate. D-Xylose is utilized more efficiently in that less of a by-product, xylitol, is produced); Pachysolen tannophilus [Schneider 1989]
- physiological function (deletion of the XyrB gene in the D-xylose reductase/L-arabinose reductase LarA/XyrA deletion background completely abolishes growth on both pentoses. This mutant does not accumulate any pathway intermediates but accumulates high amounts of L-arabinose and D-xylose when grown on these sugars); Aspergillus niger [Chroumpi 2021]
- physiological function (isoform ALR1 is strictly specific for NADPH, EC 1.1.1.431, whereas isoform ALR2 utilises NADH and NADPH with similar specificity constants, EC 1.1.1.307); [Candida] intermedia [Mayr 2000]
- physiological function (strictly NADPH-dependent xylose reductase with mutated strict NADP+-dependent xylitol dehydrogenase, EC 1.1.1.10, are more effective in increasing bioethanol production and decreasing xylitol accumulation than the wild-type, overview); Scheffersomyces stipitis [Khattab 2013]
- physiological function (xylitol production through whole-cell catalysis from pure xylose and glucose, and xylitol production from cornstalk hydrolysate); Yamadazyma tenuis [Chang 2018]
- physiological function (xylitol production through whole-cell catalysis from pure xylose and glucose, and xylitol production from cornstalk hydrolysate, method optimization, overview); Candida tropicalis [Chang 2018]
- physiological function (xylose reductase is a key enzyme in the conversion of xylose to xylitol, it catalyzes the conversion of carbonyl substrates into their respective alcohols); Debaryomyces nepalensis [Paidimuddala 2018]

Expression:
- the Aspergillus niger transcriptional activator XlnR, which is involved in the degradation of the polysaccharides xylan and cellulose, also regulates D-xylose reductase gene expression; Aspergillus niger [Hasper 2000]
- transcription of the xyl1 gene is marked in the presence of D-xylose and L-arabinose, but is week in the presence of D-glucose; Rhizomucor pusillus [Komeda 2015]
- up-regulated (XyrB is specifically highly expressed on L-arabinose and D-xylose); Aspergillus niger [Chroumpi 2021]
- up-regulated (expression is induced by growth on D-xylose, L-arabinose, or D-galactose); Pachysolen tannophilus [Bolen 1985]
- up-regulated (groth on sugarcane bagasse hydrolysate, high xylitol production (20.0 g/l) and xylose reductase activity (658.8 U/mg of protein) occurs at an aeration of 0.4 vvm); Meyerozyma guilliermondii [Sene 2001]

Localisation:
- soluble; Pachysolen tannophilus [Bolen 1985]

Source tissue:
- mycelium; Aspergillus niger, Rhizomucor pusillus [de Groot 2005, Komeda 2015]

Post-translational modification:
- glycoprotein (three potential N-glycosylation sites are identified at positions 26, 142 and 168 of XRTL); Thermomyces lanuginosus [Zhang 2019]

Variants:
- construction of a set of recombinant Saccharomyces cerevisiae carrying a mutated strictly NADPH-dependent xylose reductase and NADP+-dependent xylitol dehydrogenase genes with overexpression of endogenous xylulokinase (XK), effects of complete NADPH/NADP+ recycling on ethanol fermentation and xylitol accumulation, overview. The mutated strains demonstrate 0% and 10% improvement in ethanol production, and reduced xylitol accumulation, ranging 34.4-54.7% compared with the control strain; Scheffersomyces stipitis [Khattab 2013]
- efficient biosynthesis of xylitol from xylose by coexpression of xylose reductase (XR) from Rhizopus oryzae and glucose dehydrogenase (GDH) from Exiguobacterium sibiricum, the latter is used for cofactor regeneration, in Escherichia coli strain BL21(DE3)/pCDFDuet-1-XR-GDH, from Escherichia coli strains BL21(DE3)/pET28b(+)-XR and BL21(DE3)/pET28b(+)-GDH. The xylitol yield of the coupled system is maximal at pH 8.0 and 30°C, and at a unit ratio of GDH to XR concentration of 4:1, indicating that the regeneration of coenzyme had a significant effect on xylitol synthesis. Method optimization, overview; Rhizopus arrhizus [Jin 2019]
- efficient uptake and reduction of xylose photoautotrophically in Synechococcus elongatus strain PCC7942 are demonstrated upon introduction of an effective xylose transporter from Escherichia coli (Ec-XylE) and the NADPH-dependent xylose reductase from Candida boidinii (Cb-XR). Simultaneous activation of xylose uptake and matching of cofactor specificity enables an average xylitol yield of 0.9 g/g xylose and a maximum productivity of about 0.15 g/l/day/OD with increased level of xylose supply. High-density conversion of xylose to xylitol using concentrated resting cells further pushes the titer of xylitol formation to 33 g/l in six days with 85% of maximum theoretical yield. Comparison of the efficiencies of the two routes for xylitol biosynthesis, detailed overview; [Candida] boidinii [Fan 2020]
- enzyme XRTL can therefore be used in a cell-free xylitol production process or as part of a pathway for utilization of xylose from lignocellulosic waste. Ferulic acid is an inhibitor of the lignocellulosic activity; Thermomyces lanuginosus [Zhang 2019]
- production of xylitol from D-xylose and D-glucose with recombinant Corynebacterium glutamicum, the strain is engineered to express the xylose reductase gene XYL1of Pichia stipitis, and produces xylose reductase with a specific activity of ca. 0.6 U/mg protein. Due to the absence of xylose isomerase and xylitol dehydrogenase genes, loose catabolite repression, high NADPH regeneration capacity, and tolerance against sugar-induced osmotic stress, the recombinant biocatalyst is able to efficiently produce xylitol from D-xylose using glucose as source of reducing equivalents; Corynebacterium glutamicum [Kim 2010]
- the enzyme is labelled by the insertion of the hemagglutinin (HA) tag between the end of the secretion signal sequence and the original XR. The obtained proteinis designated as XR-GPI. The second construct is obtained by fusing Pir4/Ccw5 protein to the N-terminus of XR and the addition of the HA tag to the C-terminus of the construct. This protein is named Pir-XR; Saccharomyces cerevisiae [Hossain 2019]
- the mutant Candida tenuis enzyme is modified in its cofactor specificity showing preference for NADPH compared to NADH in the D-xylose reduction reaction, genetic metabolic engineering for improvement of xylose metabolism and fermentation in wild-type Saccharomyces cerevisiae strains, which are not able to naturally metabolize D-xylulose, overview; Yamadazyma tenuis [Krahulec 2009]
- D47A (site-directed mutagenesis of the substrate binding residue, the mutant shows almost complete loss of activity); Scheffersomyces stipitis [Son 2018]
- D50A (mutant shows 31% and 18% of the wild-type catalytic-centre activities for xylose reduction and xylitol oxidation respectively, consistent with a decrease in the rates of the chemical steps caused by the mutation, but no change in the apparent substrate binding constants and the pattern of substrate specificities); Yamadazyma tenuis [Kratzer 2006]
- F111A (site-directed mutagenesis of the substrate binding residue, the mutant shows almost complete loss of activity); Scheffersomyces stipitis [Son 2018]
- F128A (site-directed mutagenesis of the substrate binding residue, the mutant shows almost complete loss of activity); Scheffersomyces stipitis [Son 2018]
- F221A (site-directed mutagenesis of the substrate binding residue, the mutant shows almost complete loss of activity); Scheffersomyces stipitis [Son 2018]
- H110A (site-directed mutagenesis of the substrate binding residue, the mutant shows almost complete loss of activity); Scheffersomyces stipitis [Son 2018]
- K21A (mutation reverses the cofactor specificity from major NADP- to NAD-dependent); Scheffersomyces stipitis [Xia 2013]
- K270N (mutation reverses the cofactor specificity from major NADP- to NAD-dependent); Scheffersomyces stipitis [Xia 2013]
- K274R (mutation introduced to change the specificity toward NADH. Fermentation with the mutant strain shows a 2.8fold reduction in xylitol accumulation and 4.5fold increase in citric acid production compared to the wild-type strain); Aspergillus carbonarius [Weyda 2014]
- K274R/N276D (NADH-specific mutant, Saccharomyces cerevisiae expressing mutant K274R/N276D exhibits intracellular activities of 0.94 U/mg 1.07 U/mg with NADPH and NADH, respectively); Yamadazyma tenuis [Pratter 2015]
- K274R/N276D structure-guided site-directed mutagenesis, change of the coenzyme preference of the xyluose reductase about 170fold from NADPH in the wild-type to NADH, which, in spite of the structural modifications introduced, has retained the original catalytic efficiency for reduction of xylose by NADH; Yamadazyma tenuis [Petschacher 2008]
- L224A (site-directed mutagenesis of the substrate binding residue, the mutant shows 35% XR activity compared to the wild-type enzyme); Scheffersomyces stipitis [Son 2018]
- N306A (site-directed mutagenesis of the substrate binding residue, the mutant shows almost complete loss of activity); Scheffersomyces stipitis [Son 2018]
- N309A (the 30fold preference of the wild-type for D-galactose compared with 2-deoxy-D-galactose is lost completely in the mutant. Replacement of Asn309 with alanine or aspartic acid disrupts the function of the original side chain in donating a hydrogen atom for bonding with the substrate C-2(R) hydroxy group, thus causing a loss of transition-state stabilization energy of 89 kJ/mol); Yamadazyma tenuis [Kratzer 2006]
- N309D (the 30fold preference of the wild-type for D-galactose compared with 2-deoxy-D-galactose is lost completely in the mutant. Comparison of the 2.4 A X-ray crystal structure of mutant N309D bound to NAD+ with the previous structure of the wild-type holoenzyme reveals no major structural perturbations. Replacement of Asn309 with alanine or aspartic acid disrupts the function of the original side chain in donating a hydrogen atom for bonding with the substrate C-2(R) hydroxy group, thus causing a loss of transition-state stabilization energy of 89 kJ/mol); Yamadazyma tenuis [Kratzer 2006]
- the native xylose reductase gene Kmxyl1 of the Kluyveromyces marxianus strain YHJ010 is substituted with xylose reductase or its mutants N272D, K21A/N272D, or K270M from Pichia stipitis, i.e. Scheffersomyces stipitis, resulting in Kluyveromyces marxianus strains YZB013, YZB014, and YZB015. The ability of the resultant recombinant strains to assimilate xylose to produce xylitol and ethanol at elevated temperature is greatly improved, overview. But the strain YZB015 expressing a mutant PsXR K21A/N272D, with which co-enzyme preference is completely reversed from NADPH to NADH, fails to ferment due to the low expression Kluyveromyces marxianus; Kluyveromyces marxianus [Zhang 2013]
- W20A (site-directed mutagenesis of the substrate binding residue, the mutant shows almost complete loss of activity); Scheffersomyces stipitis [Son 2018]
- W23F (mutant catalyses NADH-dependent reduction of xylose with 4% of the wild-type efficiency (kcat/Km), but improves the wild-type selectivity for utilization of ketones, relative to xylose, by factors of 156); Yamadazyma tenuis [Kratzer 2006]
- W23Y (mutant catalyses NADH-dependent reduction of xylose with 1% of the wild-type efficiency (kcat/Km), but improves the wild-type selectivity for utilization of ketones, relative to xylose, by factors of 471); Yamadazyma tenuis [Kratzer 2006]
- W311A (site-directed mutagenesis of the substrate binding residue, the mutant shows almost complete loss of activity); Scheffersomyces stipitis [Son 2018]
- W79A (site-directed mutagenesis of the substrate binding residue, the mutant shows almost complete loss of activity); Scheffersomyces stipitis [Son 2018]
- Y49F (more than 98% loss of activity compared to wild-type enzyme); Saccharomyces cerevisiae [Jeong 2001]

References:
[Mayerhoff 2006] Mayerhoff, Z.D.; Roberto, I.C.; Franco, T.T. Response surface methodology as an approach to determine the optimal activities of xylose reductase and xylitol dehydrogenase enzymes from Candida mogii (2006), Appl. Microbiol. Biotechnol., 70, 761-767.
[de Groot 2005] de Groot, M.J.; Prathumpai, W.; Visser, J.; Ruijter, G.J. Metabolic control analysis of Aspergillus niger L-arabinose catabolism (2005), Biotechnol. Prog., 21, 1610-1616.
[Kratzer 2006] Kratzer, R.; Leitgeb, S.; Wilson, D.K.; Nidetzky, B. Probing the substrate binding site of Candida tenuis xylose reductase (AKR2B5) with site-directed mutagenesis (2006), Biochem. J., 393, 51-58.
[Rawat 1996] Rawat, U.B.; Rao, M.B. Purification, kinetic characterization and involvement of tryptophan residue at the NADPH binding site of xylose reductase from Neurospora crassa (1996), Biochim. Biophys. Acta, 1293, 222-230.
[Krahulec 2009] Krahulec, S.; Klimacek, M.; Nidetzky, B. Engineering of a matched pair of xylose reductase and xylitol dehydrogenase for xylose fermentation by Saccharomyces cerevisiae (2009), Biotechnol. J., 4, 684-694.
[Yokoyama 1995] Yokoyama, S.-I.; Suzuki, T.; Kawai, K.; Horitsu, H.; Takamizawa, K. Purification, characterization and structure analysis of NADPH-dependent D-xylose reductases from Candida tropicalis (1995), J. Ferment. Bioeng., 79, 217-223.
[Hasper 2000] Hasper, A.A.; Visser, J.; de Graaff, L.H. The Aspergillus niger transcriptional activator XlnR, which is involved in the degradation of the polysaccharides xylan and cellulose, also regulates D-xylose reductase gene expression (2000), Mol. Microbiol., 36, 193-200.
[Jeong 2001] Jeong, E.Y.; Sopher, C.; Kim, I.S.; Lee, H. Mutational study of the role of tyrosine-49 in the Saccharomyces cerevisiae xylose reductase (2001), Yeast, 18, 1081-1089.
[Kim 2010] Kim, S.; Yun, J.; Kim, S.; Seo, J.; Park, J. Production of xylitol from D-xylose and glucose with recombinant Corynebacterium glutamicum (2010), Enzyme Microb. Technol., 46, 366-371.
[Weyda 2014] Weyda, I.; Luebeck, M.; Ahring, B.K.; Luebeck, P.S. Point mutation of the xylose reductase (XR) gene reduces xylitol accumulation and increases citric acid production in Aspergillus carbonarius (2014), J. Ind. Microbiol. Biotechnol., 41, 733-739.
[Paidimuddala 2017] Paidimuddala, B.; Rathod, A.; Gummadi, S. Inhibition of Debaryomyces nepalensis xylose reductase by lignocellulose derived by-products (2017), Biochem. Eng. J., 121, 73-82.
[Rafiqul 2015b] Rafiqul, I.S.; Sakinah, A.M.; Zularisam, A.W. Inhibition by toxic compounds in the hemicellulosic hydrolysates on the activity of xylose reductase from Candida tropicalis (2015), Biotechnol. Lett., 37, 191-196.
[Komeda 2015] Komeda, H.; Yamasaki-Yashiki, S.; Hoshino, K.; Asano, Y. Identification and characterization of D-xylose reductase involved in pentose catabolism of the zygomycetous fungus Rhizomucor pusillus (2015), J. Biosci. Bioeng., 119, 57-64.
[Khattab 2013] Khattab, S.M.; Saimura, M.; Kodaki, T. Boost in bioethanol production using recombinant Saccharomyces cerevisiae with mutated strictly NADPH-dependent xylose reductase and NADP+-dependent xylitol dehydrogenase (2013), J. Biotechnol., 165, 153-156.
[Jin 2019] Jin, L.Q.; Xu, W.; Yang, B.; Liu, Z.Q.; Zheng, Y.G. Efficient biosynthesis of xylitol from xylose by coexpression of xylose reductase and glucose dehydrogenase in Escherichia coli (2019), Appl. Biochem. Biotechnol., 187, 1143-1157 .
[Zhang 2019] Zhang, M.; Puri, A.K.; Wang, Z.; Singh, S.; Permaul, K. A unique xylose reductase from Thermomyces lanuginosus effect of lignocellulosic substrates and inhibitors and applicability in lignocellulosic bioconversion (2019), Biores. Technol., 281, 374-381 .
[Fan 2020] Fan, E.S.; Lu, K.W.; Wen, R.C.; Shen, C.R. Photosynthetic reduction of xylose to xylitol using cyanobacteria (2020), Biotechnol. J., 15, e1900354 .
[Terebieniec 2021] Terebieniec, A.; Chroumpi, T.; Dilokpimol, A.; Aguilar-Pontes, M.V.; Maekelae, M.R.; de Vries, R.P. Characterization of D-xylose reductase, XyrB, from Aspergillus niger (2021), Biotechnol. Rep., 30, e00610 .
[Hossain 2019] Hossain, A.S.; Teparic, R.; Mrsa, V. Comparison of two models of surface display of xylose reductase in the Saccharomyces cerevisiae cell wall (2019), Enzyme Microb. Technol., 123, 8-14 .
[Malla 2020] Malla, S.; Gummadi, S.N. Counteraction of osmolytes on pH-induced unfolding of xylose reductase from Debaryomyces nepalensis NCYC 3413 (2020), Eur. Biophys. J., 49, 267-277 .
[Paidimuddala 2018] Paidimuddala, B.; Mohapatra, S.B.; Gummadi, S.N.; Manoj, N. Crystal structure of yeast xylose reductase in complex with a novel NADP-DTT adduct provides insights into substrate recognition and catalysis (2018), FEBS J., 285, 4445-4464 .
[Chang 2018] Chang, Z.; Liu, D.; Yang, Z.; Wu, J.; Zhuang, W.; Niu, H.; Ying, H. Efficient xylitol production from cornstalk hydrolysate using engineered Escherichia coli whole cells (2018), J. Agric. Food Chem., 66, 13209-13216 .
[Son 2018] Son, H.F.; Lee, S.M.; Kim, K.J. Structural insight into D-xylose utilization by xylose reductase from Scheffersomyces stipitis (2018), Sci. Rep., 8, 17442 .
[Sene 2001] Sene, L.; Felipe, M.; Silva, S.; Vitolo, M. Preliminary kinetic characterization of xylose reductase and xylitol dehydrogenase extracted from Candida guilliermondii FTI 20037 cultivated in sugarcane bagasse hydrolysate for xylitol production (2001), Appl. Biochem. Biotechnol., 91-93, 671-680 .
[Schneider 1989] Schneider, H.; Lee, H.; Barbosa, M.d.e. .F.; Kubicek, C.P.; James, A.P. Physiological properties of a mutant of Pachysolen tannophilus deficient in NADPH-dependent D-xylose reductase (1989), Appl. Environ. Microbiol., 55, 2877-2881 .
[Nidetzky 1999] Nidetzky, B.; Mayr, P.; Hadwiger, P.; Stuetz, A. Binding energy and specificity in the catalytic mechanism of yeast aldose reductases (1999), Biochem. J., 344, 101-107 .
[Pratter 2015] Pratter, S.M.; Eixelsberger, T.; Nidetzky, B. Systematic strain construction and process development Xylitol production by Saccharomyces cerevisiae expressing Candida tenuis xylose reductase in wild-type or mutant form (2015), Biores. Technol., 198, 732-738 .
[Bolen 1985] Bolen, P.L.; Detroy, R.W. Induction of NADPH-linked D-xylose reductase and NAD-linked xylitol dehydrogenase activities in Pachysolen tannophilus by D-xylose, L-arabinose, or D-galactose (1985), Biotechnol. Bioeng., 27, 302-307 .
[Nidetzky 2003] Nidetzky, B.; Brueggler, K.; Kratzer, R.; Mayr, P. Multiple forms of xylose reductase in Candida intermedia comparison of their functional properties using quantitative structure-activity relationships, steady-state kinetic analysis, and pH studies (2003), J. Agric. Food Chem., 51, 7930-7935 .
[Mayr 2000] Mayr, P.; Brueggler, K.; Kulbe, K.D.; Nidetzky, B. D-Xylose metabolism by Candida intermedia isolation and characterisation of two forms of aldose reductase with different coenzyme specificities (2000), J. Chromatogr. B Biomed. Sci. Appl., 737, 195-202 .
[Zhang 2013] Zhang, B.; Li, L.; Zhang, J.; Gao, X.; Wang, D.; Hong, J. Improving ethanol and xylitol fermentation at elevated temperature through substitution of xylose reductase in Kluyveromyces marxianus (2013), J. Ind. Microbiol. Biotechnol., 40, 305-316 .
[Xia 2013] Xia, X.L.; Cong, S.; Weng, X.R.; Chen, J.H.; Wang, J.F.; Chou, K.C. Molecular simulation to investigate the cofactor specificity for Pichia stipitis xylose reductase (2013), Med. Chem., 9, 985-992 .
[Chroumpi 2021] Chroumpi, T.; Peng, M.; Aguilar-Pontes, M.; Mueller, A.; Wang, M.; Yan, J.; Lipzen, A.; Ng, V.; Grigoriev, I.; Maekelae, M.; de Vries, R. Revisiting a 'simple' fungal metabolic pathway reveals redundancy, complexity and diversity (2021), Microb. Biotechnol., 14, 2525-2537 .
[Petschacher 2008] Petschacher, B.; Nidetzky, B. Altering the coenzyme preference of xylose reductase to favor utilization of NADH enhances ethanol yield from xylose in a metabolically engineered strain of Saccharomyces cerevisiae (2008), Microb. Cell Fact., 7, 0000 .